CTP biosynthesis via de novo pathway in Escherichia coli O157:H7 (strain EC4115 / EHEC)

Class: Pyrimidine metabolism

Sub-pathway: CTP from UDP
Step 2 of 2: CTP synthase, gene pyrG (ECH74115_4040), UniProt B5Z3E4, EC 6.3.4.2
  UTP + L-glutamine + ATP + H2O = CTP + L-glutamate + ADP + phosphate + 2 H(+) [RHEA:26426]
  L-glutamine + H2O = L-glutamate + NH4(+) [RHEA:15889]
  UTP + NH4(+) + ATP = CTP + ADP + phosphate + 2 H(+) [RHEA:16597]
  Regulation: Allosterically activated by GTP, when glutamine is the substrate; GTP has no effect on the reaction when ammonia is the substrate. The allosteric effector GTP functions by stabilizing the protein conformation that binds the tetrahedral intermediate(s) formed during glutamine hydrolysis. Inhibited by the product CTP, via allosteric rather than competitive inhibition.
  Function: Catalyzes the ATP-dependent amination of UTP to CTP with either L-glutamine or ammonia as the source of nitrogen. Regulates intracellular CTP levels through interactions with the four ribonucleotide triphosphates.
  Evidence for the pathway: by sequence model
